Phosphorylated transcription factor SMP1 (Transcription factor SMP1, SMP1, UniProt P38128)

Organism: Saccharomyces cerevisiae S288C
Modifications: Phosphate on SMP1

Regulation:
Mitogen-activated protein kinase HOG1 activates (+) Phosphorylated transcription factor SMP1

Function:
Transcription factor that controls part of the HOG1-mediated osmostress responses. Binds to the DNA sequence 5'-ACTACTA[TA]4TAG-3'. Does not appear to function in the MPK1 pathway. - UniProt